Possible Homo sapiens genes, matched automatically to the figure's text: MAPK9, MAPK8IP1, MAPK10, GRIN1, GRIN3B, MAPK8, GRIN3A, GRIN2D, GRIN2A, GRIN2B, GRIN2C

Caption: A model of how JIP1-mediated JNK signaling regulates synaptic NMDAR expression. JIP1-dependent JNK activation by the NMDAR may suppress translation of NMDAR subunit mRNA (Grin1, Grin2a, Grin2b). Alternatively, the same pathway regulates cell surface insertion or retrieval of NMDARs and/or lateral diffusion of extrasynaptic NMDARs into synaptic sites.
Paper: JIP1-Mediated JNK Activation Negatively Regulates Synaptic Plasticity and Spatial Memory. Caroline Morel, et al. J Neurosci. 2018 Apr 11;38(15):3708-3728. PMC5895995, Figure 14
Pathway figure: JIP1-mediated JNK signaling regulates synaptic NMDAR expression
